Participants:
- (2E,6E,10E)-geranylgeranyl diphosphate [2-trans,6-trans,10-trans-geranylgeranyl diphosphate(3−)]: CHEBI:58756; formula C20H33O7P2, charge -3; SMILES CC(C)=CCC/C(C)=C/CC/C(C)=C/CC/C(C)=C/COP(=O)([O-])OP(=O)([O-])[O-]
- (E,E,E)-alpha-springene [alpha-springene]: CHEBI:192746; formula C20H32, charge 0; SMILES C=C/C(C)=C/C/C=C(\C)CC/C=C(\C)CCC=C(C)C
- diphosphate [diphosphate(3−)]: CHEBI:33019; formula HO7P2, charge -3; SMILES O=P([O-])([O-])OP(=O)([O-])O
Reaction SMILES (left to right): CC(C)=CCC/C(C)=C/CC/C(C)=C/CC/C(C)=C/COP(=O)([O-])OP(=O)([O-])[O-]>>C=C/C(C)=C/C/C=C(\C)CC/C=C(\C)CCC=C(C)C.O=P([O-])([O-])OP(=O)([O-])O
Status: approved, chemically balanced.

Enzymes curated in Swiss-Prot (2 proteins, 2 organisms):
- Melampsora larici-populina (strain 98AG31 / pathotype 3-4-7) (Poplar leaf rust fungus): ILTPS1, IDS-like terpene synthase 1 (A0A858E4Y8; physiological direction left-to-right; experimental; PMID:32913319)
- Melampsora lini (Rust fungus) (Xyloma lini): ILTPS2, IDS-like terpene synthase 2 (A0A858EAD5; physiological direction left-to-right; experimental; PMID:32913319)

Literature: PMID:32913319

These participants make up RHEA:74543: (2E,6E,10E)-geranylgeranyl diphosphate = (E,E,E)-alpha-springene + diphosphate
